Organism: Homo sapiens
Source: DisGeNet, disease

Members (7):
1. CASR, CFTR, CPA1, CTRC, PRSS1, PRSS2, SPINK1

Category: Hereditary pancreatitis